CcpA regulon
Staphylococcus aureus subsp. aureus N315, CollecTF

Regulator gene: Q2G295

Repressed targets (1):
- SA1819: site TATGTAAACGTTTACACA at NC_002745.2:2061036-2061053, Consensus search, Luciferase reporter assay, Multiple sequence alignment (MSA), PMID 18710862
